Organism: Synechococcus elongatus (strain ATCC 33912 / PCC 7942 / FACHB-805) (Anacystis nidulans R2)

Sub-pathway: N(2)-acetyl-L-ornithine from L-glutamate
Step 2 of 4: Acetylglutamate kinase, gene argB (Synpcc7942_1496), UniProt Q6V1L5, EC 2.7.2.8
  N-acetyl-L-glutamate + ATP = N-acetyl-L-glutamyl 5-phosphate + ADP [RHEA:14629]
  Location: Cytoplasm
  Function: Catalyzes the ATP-dependent phosphorylation of N-acetyl-L-glutamate.
  Evidence for the pathway: by sequence model
Step 3 of 4: N-acetyl-gamma-glutamyl-phosphate reductase, gene argC (Synpcc7942_1433), UniProt Q31NA6, EC 1.2.1.38
  N-acetyl-L-glutamate 5-semialdehyde + phosphate + NADP(+) = N-acetyl-L-glutamyl 5-phosphate + NADPH + H(+) [RHEA:21588]
  Location: Cytoplasm
  Evidence for the pathway: by sequence model

Sub-pathway: carbamoyl phosphate from bicarbonate
Step 1 of 1: Carbamoyl phosphate synthase small chain, gene carA (Synpcc7942_2122), UniProt Q31LB7, EC 6.3.5.5
  hydrogencarbonate + L-glutamine + 2 ATP + H2O = carbamoyl phosphate + L-glutamate + 2 ADP + phosphate + 2 H(+) [RHEA:18633]
  L-glutamine + H2O = L-glutamate + NH4(+) [RHEA:15889]
  Function: Small subunit of the glutamine-dependent carbamoyl phosphate synthetase (CPSase). CPSase catalyzes the formation of carbamoyl phosphate from the ammonia moiety of glutamine, carbonate, and phosphate donated by ATP, constituting the first step of 2 biosynthetic pathways, one leading to arginine and/or urea and the other to pyrimidine nucleotides. The small subunit (glutamine amidotransferase) binds and cleaves glutamine to supply the large subunit with the substrate ammonia.
  Evidence for the pathway: by sequence model

Sub-pathway: L-arginine from L-ornithine and carbamoyl phosphate
Step 1 of 3: Ornithine carbamoyltransferase, gene argF (Synpcc7942_2514), UniProt Q935Y4, EC 2.1.3.3
  carbamoyl phosphate + L-ornithine = L-citrulline + phosphate + H(+) [RHEA:19513]
  Location: Cytoplasm
  Function: Reversibly catalyzes the transfer of the carbamoyl group from carbamoyl phosphate (CP) to the N(epsilon) atom of ornithine (ORN) to produce L-citrulline.
  Evidence for the pathway: by sequence model
Step 2 of 3: Argininosuccinate synthase, gene argG (Synpcc7942_0009), UniProt Q31SC8, EC 6.3.4.5
  L-citrulline + L-aspartate + ATP = 2-(N(omega)-L-arginino)succinate + AMP + diphosphate + H(+) [RHEA:10932]
  Location: Cytoplasm
  Evidence for the pathway: by sequence model
Step 3 of 3: Argininosuccinate lyase, gene argH (Synpcc7942_2475), UniProt Q8GIS1, EC 4.3.2.1
  2-(N(omega)-L-arginino)succinate = fumarate + L-arginine [RHEA:24020]
  Location: Cytoplasm
  Evidence for the pathway: by sequence model

Pathway: L-arginine biosynthesis (amino-acid biosynthesis) in Synechococcus elongatus (strain ATCC 33912 / PCC 7942 / FACHB-805) (Anacystis nidulans R2).
